Automatic matches of the figure's words to Homo sapiens gene names (unchecked): MAPK9, MAPK8, NFKBIA, IKBKB, SLC2A4, TYR, MAPK10, IRS1

Caption: Schematic representation of the oxLDL effects on insulin sensitivity in 3T3-L1 adipocytes. OxLDL increase serine307-phosphorylation of IRS-1 by IKKβ and JNK. The impairment of insulin signaling leads to reduced uptake of glucose via GLUT4. IKKβ is also involved in the activation of NF-κB signaling pathway by phosphorylating IκBα. NF-κB downregulates GLUT4 translocation and glucose uptake. OxLDL, oxidized lipoproteins; IRS-1, insulin receptor substrate 1; GLUT4, glucose transporter 4; p-tyr, phosphotyrosine; p-ser, phosphoserine; IKKβ, inhibitory protein κB kinase β; JNK, c-Jun NH2-terminal kinase; IκBα, inhibitory κB protein α; NF-κB, nuclear factor κB.
Paper: Oxidized LDL impair adipocyte response to insulin by activating serine/threonine kinases. Beatrice Scazzocchio, et al. J Lipid Res. 2009 May;50(5):832-845. PMC2666169, F11
Pathway figure: Schematic representation of the oxLDL effects on insulin sensitivity in 3T3-L1 adipocytes
